Class: enzyme

Members:
oxidative stress responsive kinase 1: OXSR1 (oxidative stress responsive kinase 1)
serine/threonine kinase 39: STK39 (serine/threonine kinase 39)

Target family: FRAY subfamily